# S1PR3
Organism: Homo sapiens
Identifier: Q99500
Protein name: Sphingosine 1-phosphate receptor 3

Regulation collected from pathway and interaction resources:
1. GNAI2 (Guanine nucleotide-binding protein G(i) subunit alpha-2) acts on S1PR3 [CellTalkDB, EMBRACE, Fantom5, STRING, Wang, iTALK; PMID 32196115]
2. hsa-miR-451a targets the mRNA of S1PR3 [miRTarBase; PMID 31897215]
3. 5283560 acts on S1PR3 [Guide2Pharma; PMID 10446161, 17170199, 9988698]

Intercellular roles and location: adhesion, cell adhesion, cell surface, extracellular, intracellular, plasma membrane, plasma membrane transmembrane, receptor, transmembrane